Organism: Homo sapiens

Ligands in cell-cell communication lists:
IL15 (Interleukin-15): listed by CellPhoneDB v5, Cellinker (via LIANA); Signaling by Interleukin; ligand-receptor

Receptor: IL15RA+IL2RB